Automatic matches of the figure's words to Homo sapiens gene names (unchecked): LYST, CHRDL1

Caption: Schematic representation of the flavonoid biosynthetic pathway. Enzymes involved in the pathway are indicated in bold: chalcone synthase (CHS), chalcone reductase (CHR), flavone 3-hydroxylase (F3H), flavonoid 3'-hydroxylase (F3'H), flavonoid 3',5'-hydroxylase (F3'5'H), dihydroflavonol 4-reductase (DFR), and anthocyanidin synthase (ANS).
Paper: The Effects of Domestication on Secondary Metabolite Composition in Legumes. Yee-Shan Ku, et al. Front Genet. 2020;11:581357. PMC7530298, F1
Pathway figure: Flavonoid biosynthetic pathway
